MNXR201546: reaction in the MetaNetX namespace

Reaction: (E)-caffeate (MNXM1370997) + H(+) (MNXM1) + pyruvate (MNXM23) = (E)-caffeoylpyruvate (MNXM1376990) + H2O (WATER)
Mass and charge balanced.

The same reaction in each source database:
- Rhea 71155: (E)-caffeoylpyruvate + H2O = (E)-caffeate + pyruvate + H(+)
